Pathway figure: Graphical view of the metabolic and molecular effects of the combined treatment with PPP inhibitors and cisplatin (CDDP)
Paper: The Pentose Phosphate Pathway and Its Involvement in Cisplatin Resistance. Isabella Giacomini, et al. Int J Mol Sci. 2020 Feb;21(3):937. PMC7036764, F2

Caption: Graphical view of the metabolic and molecular effects of the combined treatment with PPP inhibitors and cisplatin (CDDP). The symbol ――| indicates inhibition of the enzymes G6PD and 6PGD. The inhibition of the enzyme leads to increased ROS accumulation and resensitization of CDDP-resistant cells. G6PD: glucose 6-phosphate dehydrogenase; 6PGL: phosphogluconolactonase; 6PGD: 6-phosphogluconate dehydrogenase.
